Curated chemical-gene interactions, Comparative Toxicogenomics Database
Organism: Homo sapiens

The compound results in increased expression of protein:
- CD1A, CD80, CD83, CD86 (PMID 16388738)

The compound results in increased secretion of protein:
- IFNG (PMID 16388738)

Interactions in context:
- the compound results in increased secretion of [IL12A protein binds to IL12B protein] (PMID 16388738)

Compound: lupane (MeSH C480546)
